# CYP11A1
Type: protein
Organism: Homo sapiens
Identifier: P05108
Protein name: Cholesterol side-chain cleavage enzyme, mitochondrial

Curated causal relations that act on it:
- Corticotropin (Pro-opiomelanocortin) up-regulates the quantity of CYP11A1 (indirect).
  Evidence (PMID 24631756; Homo sapiens): CTH signaling promotes the single steroidogenic rate limiting step, which is the conversion of cholesterol to pregnenolone by Cholesterol Side-Chain Cleavage Enzyme (P450scc), encoded in the CYP11A1 gene. This is conferred by a direct stimulating effect of ACTH on the promoter of CYP11A1 (Chung et al., 1997, Liu and Simpson, 1997, Hu et al., 2001). Further, it stimulates conversion of pregnenolone to 17-hydroxypregnenolone by upregulating the expression of 3β hydroxysteroid dehydrogenase enzyme (3β-HSD)
- SIRT3 (NAD-dependent protein deacetylase sirtuin-3, mitochondrial) stabilizes CYP11A1 by deacetylation at Lys149 (KKSAAWKkDRVALNQ), Lys148 (LKKSAAWkKDRVALN).
  Evidence (PMID 22585829; Homo sapiens, NCI-H295R cell): Resveratrol stimulates cortisol biosynthesis by activating SIRT-dependent deacetylation of P450scc. Stable overexpression of SIRT3 abrogates the cellular content of acetylated P450scc, concomitant with an increase in P450scc protein expression and cortisol secretion. Mutation of K148 and K149 to alanine stabilizes the expression of P450scc and results in a 1.5-fold increase in pregnenolone biosynthesis.
- GATA6 (Transcription factor GATA-6) increases the expression of CYP11A1 by transcriptional regulation (indirect).
  Evidence (PMID 15284005; Homo sapiens, theca cell): The transcription factor GATA6, which regulates the promoter activity of CYP17 and CYP11A, was increased in the PCOS compared to normal theca cells.
- FOXL2 (Forkhead box protein L2) represses the expression of CYP11A1 by transcriptional regulation (indirect).
  Evidence (PMID 21862621; Homo sapiens): We previously demonstrated that FOXL2 is a transcriptional repressor of the steroidogenic acute regulatory (StAR), P450SCC (CYP11A), P450aromatase (CYP19), and cyclin D2 (CCND2) genes, markers of ovarian follicle proliferation and differentiation.